Ortholog: 26S proteasome regulatory subunit N5
KEGG ortholog K03035
Symbol: PSMD12, RPN5

[Pathways]
  Proteasome (map03050)
  Alzheimer disease (map05010)
  Parkinson disease (map05012)
  Amyotrophic lateral sclerosis (map05014)
  Huntington disease (map05016)
  Spinocerebellar ataxia (map05017)
  Prion disease (map05020)
  Pathways of neurodegeneration - multiple diseases (map05022)
  Epstein-Barr virus infection (map05169)

[Diseases]
  Neurodevelopmental disorder with defects of ubiquitin-proteasome system (H02715)

[Functional classification]
  KEGG Orthology (KO) > Brite Hierarchies > Protein families: genetic information processing > Proteasome
  Proteasome > Eukaryotic proteasome > Regulatory particles > PA700 (19S proteasome) > non-ATPase subunits

[Genes in model organisms]
  Homo sapiens (human): PSMD12
  Mus musculus (house mouse): Psmd12
  Drosophila melanogaster (fruit fly): Rpn5
  Caenorhabditis elegans (nematode): rpn-5
  Saccharomyces cerevisiae (budding yeast): RPN5
  Arabidopsis thaliana (thale cress): EMB2107, RPN5B
  Rattus norvegicus (rat): Psmd12
  Danio rerio (zebrafish): psmd12
  Schizosaccharomyces pombe (fission yeast): rpn501, rpn502
  Oryza sativa japonica (Japanese rice): OsRPN5

[References]
  Saito A et al. cDNA cloning and functional analysis of p44.5 and p55, two regulatory subunits of the 26S proteasome. Gene 203:241-50 (1997) PMID:9426256
